RHEA:22792: nocardicin-A epimerase

Enzyme classification: EC 5.1.1.14, nocardicin-A epimerase
Equation: isonocardicin A = nocardicin A
Left side:
- isonocardicin A [isonocardicin A(2−)]: CHEBI:77633; formula C23H22N4O9, charge -2; SMILES [NH3+][C@@H](CCOc1ccc(/C(=N/[O-])C(=O)N[C@H]2CN([C@@H](C(=O)[O-])c3ccc(O)cc3)C2=O)cc1)C(=O)[O-]
Right side:
- nocardicin A [nocardicin A(2−)]: CHEBI:77658; formula C23H22N4O9, charge -2; SMILES [NH3+][C@H](CCOc1ccc(/C(=N/[O-])C(=O)N[C@H]2CN([C@@H](C(=O)[O-])c3ccc(O)cc3)C2=O)cc1)C(=O)[O-]
Reaction SMILES (left to right): [NH3+][C@@H](CCOC1=CC=C(/C(=N/[O-])C(=O)N[C@H]2CN([C@@H](C(=O)[O-])C3=CC=C(O)C=C3)C2=O)C=C1)C(=O)[O-]>>[NH3+][C@H](CCOC1=CC=C(/C(=N/[O-])C(=O)N[C@H]2CN([C@@H](C(=O)[O-])C3=CC=C(O)C=C3)C2=O)C=C1)C(=O)[O-]
Status: approved, chemically balanced.
Gene Ontology function: GO:0050143 nocardicin-A epimerase activity
Cross-references: MetaCyc NOCARDICIN-A-EPIMERASE-RXN; KEGG R03073

Enzymes curated in Swiss-Prot (1 proteins, 1 organisms):
- Nocardia uniformis subsp. tsuyamanensis: nocJ, Nocardicin C-9' epimerase (Q5J1R2; experimental; PMID:15252031)

Literature: PMID:15629944, PMID:15252031
